Pathway: L-tryptophan biosynthesis
Organism: Leptospira biflexa serovar Patoc (strain Patoc 1 / Ames)

Class: Amino-acid biosynthesis

Sub-pathway: L-tryptophan from chorismate
Step 5 of 5: Tryptophan synthase alpha chain, gene trpA (LBF_2527), UniProt B0SDM7, EC 4.2.1.20
  (1S,2R)-1-C-(indol-3-yl)glycerol 3-phosphate + L-serine = D-glyceraldehyde 3-phosphate + L-tryptophan + H2O [RHEA:10532]
  Evidence for the pathway: by sequence model
Step 5 of 5: Tryptophan synthase beta chain, gene trpB (LBF_2528), UniProt B0SDM8, EC 4.2.1.20
  (1S,2R)-1-C-(indol-3-yl)glycerol 3-phosphate + L-serine = D-glyceraldehyde 3-phosphate + L-tryptophan + H2O [RHEA:10532]
  Cofactors: pyridoxal 5'-phosphate
  Evidence for the pathway: by sequence model
